Reaction: Fe(II)-heme o + diphosphate = (2E,6E)-farnesyl diphosphate + heme b + H2O
Mass and charge balanced.
Compounds:
- Fe(II)-heme o (MNXM1107744; chebi:60530), C49H56FeN4O5, charge -2, SMILES C=CC1=C(C)C2=[N+]3C1=CC1=C(C)C(CCC(=O)[O-])=C4C=C5C(CCC(=O)[O-])=C(C)C6=[N+]5[Fe-2]3(N3C(=C6)C(C)=C([C@@H](O)CC/C=C(\C)CC/C=C(\C)CCC=C(C)C)C3=C2)N14
- diphosphate (MNXM11; chebi:33019), HO7P2, charge -3, SMILES [H]OP(=O)([O-])OP(=O)([O-])[O-]
- (2E,6E)-farnesyl diphosphate (MNXM1363833; chebi:175763), C15H25O7P2, charge -3, SMILES CC(C)=CCC/C(C)=C/CC/C(C)=C/COP(=O)([O-])OP(=O)([O-])[O-]
- heme b (MNXM249; chebi:60344), C34H30FeN4O4, charge -2, SMILES C=CC1=C(C)C2=CC3=C(C=C)C(C)=C4C=C5C(C)=C(CCC(=O)[O-])C6=[N+]5[Fe-2]5(N7C(=CC1=[N+]25)C(C)=C(CCC(=O)[O-])C7=C6)N43
- H2O (WATER; mnx:WATER), H2O, charge 0, SMILES [H]O[H]

The same reaction in each source database:
- KEGG: Heme + H2O + trans,trans-Farnesyl diphosphate <=> Heme O + Diphosphate
- MetaCyc: protoheme + (2E,6E)-farnesyl diphosphate + H2O => ferroheme o + diphosphate
- Rhea: heme b + (2E,6E)-farnesyl diphosphate + H2O = Fe(II)-heme o + diphosphate

Names: (2E,6E)-farnesyl-diphosphate:protoheme IX farnesyltranstransferase; heme o biosynthesis; heme o synthase
EC numbers: 2.5.1.141 (heme o synthase)
Source identifiers: KEGG R07411, MetaCyc HEMEOSYN-RXN, Rhea 28070
MetaNetX MNXR196511
